SRC
Caenorhabditis elegans, iPTMnet

Note: the organism is that of the substrates

Substrates (phosphorylation sites) (1):
- ced-1 (Cell death abnormality protein 1): Y1019 (UniProt); PMID 11163239
